One subsystem of Ankrah2021 - Genome scale metabolic model of Drosophila gut microbe Lactobacillus plantarum (BioModels MODEL2002040006), a genome-scale metabolic model of Lactiplantibacillus plantarum: 3 reactions and 5 genes.

reaction | equation | compartment | EC | gene rule | PMID
FMN adenylyltransferase | ATP + FMN + H+ → FAD + Diphosphate | cytoplasm | 2.7.7.2 | LpDm1_0259 or LpDm1_1649 | -
FMN reductase | FMN + H+ + NADH → Reduced FMN + NAD+ | cytoplasm | 1.5.1.41, 1.5.1.42, 1.5.1.-, 1.5.1.39 | LpDm1_2199 or LpDm1_2444 | -
Flavin reductase | H+ + NADPH + Riboflavin → NADP+ + Reduced riboflavin | cytoplasm | 1.5.1.30 | LpDm1_0772 | -

Subsystem: Vitamin B2 (riboflaavin) metabolism